Citric Acid Cycle in an organism that the file does not name
Subsystem of OptFlux repository model iBP722, a genome-scale metabolic model of an organism that the file does not name. It holds 7 reactions and 12 genes.
The model file names no subsystems; reactions are grouped by the subsystem or pathway that their identifiers have in BiGG, VMH, KEGG or MetaCyc, so a group may be only a fragment of its pathway.

1. citrate oxaloacetate-lyase (forming acetate from the pro-S carboxymethyl group of citrate) (CITL), EC 4.1.3.6
   Citrate ⇌ Oxaloacetate + Acetate  (cytosol)
   Genes: (Asuc_1195 or Asuc_1194) or Asuc_1196

2. (S)-malate:NAD+ oxidoreductase (MDH), EC 1.1.1.37
   NAD+ + (S)-Malate ⇌ NADH + Oxaloacetate + H+  (cytosol)
   Genes: Asuc_1612

3. (S)-malate hydro-lyase (fumarate-forming) (FUM), EC 4.2.1.2
   (S)-Malate ⇌ Fumarate + H2O  (cytosol)
   Genes: Asuc_0956

4. Fumarate reductase (FRD3), EC 1.3.99.1
   Fumarate + 2-Demethylmenaquinol 8 → 2-Demethylmenaquinone + Succinate  (cytosol)
   Genes: ((Asuc_1813 or Asuc_1814) or Asuc_1815) or Asuc_1816

5. Succinate:CoA ligase (ADP-forming) (SUCOAS), EC 6.2.1.5
   Succinate + ATP + CoA ⇌ ADP + Orthophosphate + Succinyl-CoA  (cytosol)
   Genes: Asuc_1564 or Asuc_1565

6. succinate:menaquinone oxidoreductase (FRD2), EC 1.3.5.4
   Fumarate + Menaquinol → Menaquinone + Succinate  (cytosol)
   Genes: ((Asuc_1815 or Asuc_1816) or Asuc_1813) or Asuc_1814

7. citrate hydroxymutase (ACONT), EC 4.2.1.3
   Citrate ⇌ Isocitrate  (cytosol)
   Genes: Asuc_0185